Ethoxzolamide
Homo sapiens, Comparative Toxicogenomics Database, MeSH D005016

Interactions in context:
- Ethoxzolamide binds to and results in decreased activity of CA1 protein (PMID 17826101)
- Ethoxzolamide binds to and results in decreased activity of CA2 protein (PMID 17826101)
- Ethoxzolamide binds to and results in decreased activity of CA3 protein (PMID 17826101)
